N5-Phospho-L-glutamine
KEGG compound C21785

Properties:
* Formula: C5H11N2O6P
* Exact mass: 226.0355
* Mol weight: 226.12

Reactions:
* ATP + L-Glutamine + H2O <=> AMP + Orthophosphate + N5-Phospho-L-glutamine (R11941, EC 2.7.3.13)
* CTP + N5-Phospho-L-glutamine <=> Diphosphate + N5-(Cytidine 5'-diphosphoramidyl)-L-glutamine (R12247, EC 2.7.7.103)

Cross-references:
* PubChem: 354339128
